Dimethylallyl diphosphate biosynthesis in Nostoc punctiforme (strain ATCC 29133 / PCC 73102)

Class: Isoprenoid biosynthesis

Sub-pathway: dimethylallyl diphosphate from (2E)-4-hydroxy-3-methylbutenyl diphosphate
Step 1 of 1: 4-hydroxy-3-methylbut-2-enyl diphosphate reductase, gene ispH (Npun_R3286), UniProt B2IZV5, EC 1.17.7.4
  isopentenyl diphosphate + 2 oxidized [2Fe-2S]-[ferredoxin] + H2O = (2E)-4-hydroxy-3-methylbut-2-enyl diphosphate + 2 reduced [2Fe-2S]-[ferredoxin] + 2 H(+) [RHEA:24488]
  dimethylallyl diphosphate + 2 oxidized [2Fe-2S]-[ferredoxin] + H2O = (2E)-4-hydroxy-3-methylbut-2-enyl diphosphate + 2 reduced [2Fe-2S]-[ferredoxin] + 2 H(+) [RHEA:24825]
  Cofactors: [4Fe-4S] cluster
  Function: Catalyzes the conversion of 1-hydroxy-2-methyl-2-(E)-butenyl 4-diphosphate (HMBPP) into a mixture of isopentenyl diphosphate (IPP) and dimethylallyl diphosphate (DMAPP). Acts in the terminal step of the DOXP/MEP pathway for isoprenoid precursor biosynthesis.
  Evidence for the pathway: by sequence model
